Possible Homo sapiens genes, matched automatically to the figure's text: MOAP1, TRAF2, TRADD, MST1, LATS1, BAX

Caption: Schematic diagram of the interaction between TNF-α and the Hippo signalling pathway.
Paper: The Cross-Talk Between the TNF-α and RASSF-Hippo Signalling Pathways. Delvac Oceandy, et al. Int J Mol Sci. 2019 May;20(9):2346. PMC6539482, F3
Pathway figure: Interaction between TNFA and the Hippo signalling pathway
